microRNA: oar-miR-133
Species: Ovis aries
Database: miRTarBase
Content: experimentally tested microRNA to target interactions; genes are those of the organism named

Repressed targets with strong evidence (1):
- HDAC1 (histone deacetylase 1): Luciferase reporter assay (site UGGGAAAACUGCAAGGGACCAU); PMID 38002977
